Organism: Bos taurus
Type: enzyme
General function: Energy production and conversion
Specific function: Subunit of the peripheral V1 complex of vacuolar ATPase essential for assembly or catalytic function. V-ATPase is responsible for acidifying a variety of intracellular compartments in eukaryotic cells.

Associated metabolites:
Hydrogen

Protein: V-type proton ATPase subunit E 1 (gene ATP6V1E1, UniProt P11019, BMDBP00747)